Bone Diseases
Organism: Homo sapiens
Source: DisGeNet, disease

Members (9):
ALDH7A1, BMP2, ESR1, JAG1, LTBP3, MMP2, SLC39A13, TGFBR2, TRPV4